Fosl2 mouse PMID:24046454
GO-CAM causal activity model. Organism: Mus musculus.
Gene products: Fosl2

Activities:
1. activity of Fosl2 [direct assay: PMID 24046454]
   is causally upstream of or within bone development [direct assay: PMID 24046454]
2. activity of Fosl2 [direct assay: PMID 24046454]
   is causally upstream of or within regulation of multicellular organism growth [direct assay: PMID 24046454]
3. activity of Fosl2 [direct assay: PMID 24046454]
   is causally upstream of or within glucose homeostasis [direct assay: PMID 24046454]
4. activity of Fosl2 [direct assay: PMID 24046454]
   is causally upstream of or within insulin metabolic process [direct assay: PMID 24046454]
5. activity of Fosl2 [mutant phenotype: PMID 24046454]
   is causally upstream of or within gene expression [mutant phenotype: PMID 24046454]
Other statements:
- Fosl2
- bone development
- molecular_function
- regulation of multicellular organism growth